Organism: Homo sapiens

Ligands in cell-cell communication lists:
PCDH15 (Protocadherin-15): listed by NicheNet v2

Receptor: TMC1
Protein name: Transmembrane channel-like protein 1